Category: Amyloid
Organism: Homo sapiens
Source: UniProt keyword, keyword

Members (24):
1. ACP3, APCS, APOA1, APP, B2M, COL25A1, CPEB3, CST3, FGA, GSN, IAPP, ITM2B, LYZ, MFGE8, PPP5C, PRND, PRNP, SAA1, SAA2, SNCA, SPRN, TACSTD2, TGFBI, TTR